DTTP biosynthesis in Rhodopseudomonas palustris (strain BisB5)

Class: Pyrimidine metabolism

Member: Thymidylate synthase, gene thyA (RPD_3354), UniProt Q134B1, EC 2.1.1.45
  dUMP + (6R)-5,10-methylene-5,6,7,8-tetrahydrofolate = 7,8-dihydrofolate + dTMP [RHEA:12104]
  Location: Cytoplasm
  Function: Catalyzes the reductive methylation of 2'-deoxyuridine-5'-monophosphate (dUMP) to 2'-deoxythymidine-5'-monophosphate (dTMP) while utilizing 5,10-methylenetetrahydrofolate (mTHF) as the methyl donor and reductant in the reaction, yielding dihydrofolate (DHF) as a by-product. This enzymatic reaction provides an intracellular de novo source of dTMP, an essential precursor for DNA biosynthesis.
  Evidence for the pathway: by sequence model
